yfdPQ
Escherichia coli K-12 MG1655, RegulonDB 14.5

Location: 2473604-2474856, forward strand
Promoter sequences: the transcription start is the capital letter

Genes in order:
1. yfdP (b2359): CPS-53 (KpLE1) prophage; uncharacterized protein YfdP
2. yfdQ (b2360): CPS-53 (KpLE1) prophage; DUF2303 domain-containing protein YfdQ

Transcription units:
- yfdP, yfdQ; activated by SrsR. Weak evidence, PMID 31992590.
